Left side:
- (2E,6Z,9Z)-dodecatrienoyl-CoA [(2E,6Z,9Z)-dodecatrienoyl-CoA(4−)]: CHEBI:233847; formula C33H48N7O17P3S, charge -4; SMILES CC/C=C\C/C=C\CC/C=C/C(=O)SCCNC(=O)CCNC(=O)[C@H](O)C(C)(C)COP(=O)([O-])OP(=O)([O-])OC[C@H]1O[C@@H](n2cnc3c(N)ncnc32)[C@H](O)[C@@H]1OP(=O)([O-])[O-]
- H2O [water]: CHEBI:15377; formula H2O, charge 0; SMILES O
Right side:
- (3S)-hydroxy-(6Z,9Z)-dodecadienoyl-CoA [(3S,6Z,9Z)-3-hydroxydodecadienoyl-CoA(4−)]: CHEBI:233848; formula C33H50N7O18P3S, charge -4; SMILES CC/C=C\C/C=C\CC[C@H](O)CC(=O)SCCNC(=O)CCNC(=O)[C@H](O)C(C)(C)COP(=O)([O-])OP(=O)([O-])OC[C@H]1O[C@@H](n2cnc3c(N)ncnc32)[C@H](O)[C@@H]1OP(=O)([O-])[O-]
Reaction SMILES (left to right): CC/C=C\C/C=C\CC/C=C/C(=O)SCCNC(=O)CCNC(=O)[C@H](O)C(C)(C)COP(=O)([O-])OP(=O)([O-])OC[C@H]1O[C@@H](N2C=NC3=C2N=CN=C3N)[C@H](O)[C@@H]1OP(=O)([O-])[O-].[H]O[H]>>CC/C=C\C/C=C\CC[C@H](O)CC(=O)SCCNC(=O)CCNC(=O)[C@H](O)C(C)(C)COP(=O)([O-])OP(=O)([O-])OC[C@H]1O[C@@H](N2C=NC3=C2N=CN=C3N)[C@H](O)[C@@H]1OP(=O)([O-])[O-]
Status: preliminary, chemically balanced.

Enzymes curated in Swiss-Prot (4 proteins, 4 organisms):
- Homo sapiens (Human): HADHA, Trifunctional enzyme subunit alpha, mitochondrial (P40939; physiological direction left-to-right; curator inference; PMID:1550553, PMID:38372965, PMID:8135828, PMID:8163672)
- Mus musculus (Mouse): Hadha, Trifunctional enzyme subunit alpha, mitochondrial (Q8BMS1; physiological direction left-to-right; by similarity)
- Rattus norvegicus (Rat): Hadha, Trifunctional enzyme subunit alpha, mitochondrial (Q64428; physiological direction left-to-right; by similarity)
- Sus scrofa (Pig): HADHA, Trifunctional enzyme subunit alpha, mitochondrial (Q29554; physiological direction left-to-right; by similarity)

Literature: PMID:26474213

These participants make up RHEA:84659: (2E,6Z,9Z)-dodecatrienoyl-CoA + H2O = (3S)-hydroxy-(6Z,9Z)-dodecadienoyl-CoA
Gene Ontology function: GO:0018812 3-hydroxyacyl-CoA dehydratase activity
Comment: Inferred from experimental evidence in parent RHEA:71647.
Specific form of: a medium-chain (3S)-3-hydroxyacyl-CoA = a medium-chain (2E)-enoyl-CoA + H2O (RHEA:71647)
